Regulation of actin cytoskeleton
Signed signalling graph, receptors to effectors. Organism: Homo sapiens.

ITGA11 (any of ITGA11, ITGA6, ITGA1, ITGA2, ITGA2B, ITGA3, ITGA4, ITGA5, ITGA7, ITGA9, ITGAD, ITGAE, ITGAL, ITGAM, ITGAV, ITGAX, ITGB1, ITGB2, ITGB3, ITGB4, ITGB5, ITGB6, ITGB7, ITGB8, ITGA10, ITGA8) activates (+) CRK BCAR1 PTK2; SRC
SRC activates (+) ARHGAP35
ARHGAP35 inhibits (-) RHOA
CRK BCAR1 PTK2 (any of CRK, CRKL, BCAR1, PTK2) activates (+) DOCK1
DOCK1 activates (+) RAC1
APC2 (any of APC2, APC) activates (+) ARHGEF4
ARHGEF4 activates (+) RAC1
SSH1 (any of SSH1, SSH3, SSH2) activates (+) CFL1 ACTB
VCL activates (+) PIKFYVE
PIKFYVE (any of PIKFYVE, PIP5K1C, PIP4K2A, PIP4K2C, PIP5K1A, PIP5K1B, PIP4K2B) inhibits (-) GSN
GSN (any of GSN, SCIN) activates (+) Cilium biogenesis/degradation
CHRM1 (any of CHRM1, CHRM2, CHRM3, CHRM4, CHRM5, BDKRB1, BDKRB2) activates (+) GNG12
GNG12 activates (+) PAK4; FGD1
FGD1 (any of FGD1, FGD3) activates (+) CDC42
CDC42 activates (+) WAS; DIAPH3; PAK4; IQGAP2
DIAPH3 activates (+) BAIAP2
BAIAP2 activates (+) ENAH
ENAH activates (+) ARPC5 ACTB
WAS (any of WAS, WASL) activates (+) ARPC5 ACTB
EGFR (any of EGFR, FGFR1, FGFR3, FGFR2, FGFR4, INSRR, PDGFRA, PDGFRB) activates (+) SOS1
SOS1 (any of SOS1, SOS2) activates (+) RRAS2
RRAS2 (any of RRAS2, MRAS, HRAS, KRAS, NRAS, RRAS) activates (+) ARAF; PIK3R5; ARHGEF6
ARHGEF6 activates (+) RAC1
PIK3R5 (any of PIK3R5, PIK3CA, PIK3CB, PIK3CD, PIK3CG, PIK3R1, PIK3R2, PIK3R3) activates (+) VAV3
VAV3 (any of VAV3, TIAM1, VAV1, VAV2) activates (+) RAC1
ARAF (any of ARAF, MOS, RAF1, BRAF) activates (+) MAP2K1
MAP2K1 (any of MAP2K1, MAP2K2) activates (+) MAPK1
MAPK1 (any of MAPK1, MAPK3) inhibits (-) ROCK1
F2R (any of F2R, CD14) activates (+) GNA13
GNA13 (any of GNA13, GNA12) activates (+) ARHGEF12
ROCK1 (any of ROCK1, ROCK2) activates (+) LIMK1; PIKFYVE; SLC9A1; MYL12B MYH9 ACTB
ROCK1 (any of ROCK1, ROCK2) inhibits (-) PPP1R12A
PPP1R12A (any of PPP1R12A, PPP1R12B, PPP1R12C, PPP1CA, PPP1CB, PPP1CC) inhibits (-) MYL12B MYH9 ACTB
SLC9A1 activates (+) MSN
MSN (any of MSN, RDX, EZR) activates (+) Cell shape
PIKFYVE (any of PIKFYVE, PIP5K1C, PIP4K2A, PIP4K2C, PIP5K1A, PIP5K1B, PIP4K2B) activates (+) ACTN4; VCL
VCL activates (+) Cell adhesion
ACTN4 (any of ACTN4, ACTN1, ACTN2, ACTN3) activates (+) Protein transport
PAK4 (any of PAK4, PAK1, PAK2, PAK3, PAK6, PAK5) activates (+) LIMK1; ARHGEF7
PAK4 (any of PAK4, PAK1, PAK2, PAK3, PAK6, PAK5) inhibits (-) MYLK4
MYLK4 (any of MYLK4, MYLK, MYLK2, MYLK3) activates (+) MYL12B MYH9 ACTB
MYL12B MYH9 ACTB (any of MYL12B, MYL9, MYL12A, MYL11, MYL2, MYL5, MYL7, MYL10, MYH9, MYH10, MYH14, ACTB, ACTG1) activates (+) Cell shape
ARHGEF7 (any of ARHGEF7, ARHGEF6) activates (+) GIT1; RAC1
ARHGEF7 (any of ARHGEF7, ARHGEF6) inhibits (-) ARHGEF12
ARHGEF12 (any of ARHGEF12, ARHGEF1) activates (+) RHOA
RHOA activates (+) DIAPH1; ROCK1
RHOA inhibits (-) RAC1
RAC1 (any of RAC1, RAC2, RAC3) activates (+) BAIAP2; PAK4; IQGAP2
RAC1 (any of RAC1, RAC2, RAC3) inhibits (-) ABI2 NCKAP1 CYFIP1
ABI2 NCKAP1 CYFIP1 (any of ABI2, NCKAP1, NCKAP1L, CYFIP1, CYFIP2) inhibits (-) WASF1 BRK1
WASF1 BRK1 activates (+) ACTB ARPC5
BAIAP2 activates (+) WASF2
WASF2 activates (+) ACTB ARPC5
DIAPH1 (any of DIAPH1, DIAPH2) activates (+) PFN3 ACTB
GIT1 inhibits (-) PXN
PXN activates (+) Cell adhesion
LIMK1 (any of LIMK1, LIMK2) inhibits (-) CFL1 ACTB

Genes (182): ABI2, ACTB, ACTG1, ACTN1, ACTN2, ACTN3, ACTN4, APC, APC2, ARAF, ARHGAP35, ARHGEF1, ARHGEF12, ARHGEF4, ARHGEF6, ARHGEF7, ARPC1A, ARPC1B, ARPC2, ARPC3, ARPC4, ARPC5, ARPC5L, BAIAP2, BCAR1, BDKRB1, BDKRB2, BRAF, BRK1, CD14, CDC42, CFL1, CFL2, CHRM1, CHRM2, CHRM3, CHRM4, CHRM5, CRK, CRKL, CYFIP1, CYFIP2, DIAPH1, DIAPH2, DIAPH3, DOCK1, EGFR, ENAH, EZR, F2R, FGD1, FGD3, FGFR1, FGFR2, FGFR3, FGFR4, GIT1, GNA12, GNA13, GNG12, GSN, HRAS, INSRR, IQGAP1, IQGAP2, IQGAP3, ITGA1, ITGA10, ITGA11, ITGA2, ITGA2B, ITGA3, ITGA4, ITGA5, ITGA6, ITGA7, ITGA8, ITGA9, ITGAD, ITGAE, ITGAL, ITGAM, ITGAV, ITGAX, ITGB1, ITGB2, ITGB3, ITGB4, ITGB5, ITGB6, ITGB7, ITGB8, KRAS, LIMK1, LIMK2, MAP2K1, MAP2K2, MAPK1, MAPK3, MOS, MRAS, MSN, MYH10, MYH14, MYH9, MYL10, MYL11, MYL12A, MYL12B, MYL2, MYL5, MYL7, MYL9, MYLK, MYLK2, MYLK3, MYLK4, NCKAP1, NCKAP1L, NRAS, PAK1, PAK2, PAK3, PAK4, PAK5, PAK6, PDGFRA, PDGFRB, PFN1, PFN2, PFN3, PFN4, PIK3CA, PIK3CB, PIK3CD, PIK3CG, PIK3R1, PIK3R2, PIK3R3, PIK3R5, PIKFYVE, PIP4K2A, PIP4K2B, PIP4K2C, PIP5K1A, PIP5K1B, PIP5K1C, PPP1CA, PPP1CB, PPP1CC, PPP1R12A, PPP1R12B, PPP1R12C, PTK2, PXN, RAC1, RAC2, RAC3, RAF1, RDX, RHOA, ROCK1, ROCK2, RRAS, RRAS2, SCIN, SLC9A1, SOS1, SOS2, SRC, SSH1, SSH2, SSH3, TIAM1, VAV1, VAV2, VAV3, VCL, WAS, WASF1, WASF2, WASL